MNXR170392: reaction in the MetaNetX namespace

Reaction: (2E,9Z)-hexadecadienoyl-[ACP] (MNXM1090812) + H2O (WATER) = (3R)-hydroxy-(9Z)-hexadecenoyl-[ACP] (MNXM1090815)
Not balanced or not checked.
Compounds:
- (2E,9Z)-hexadecadienoyl-[ACP] (MNXM1090812; rheaG:14036)
- H2O (WATER; mnx:WATER), H2O, charge 0, SMILES [H]O[H]
- (3R)-hydroxy-(9Z)-hexadecenoyl-[ACP] (MNXM1090815; rheaG:14040)

The same reaction in each source database:
- Rhea 54932: (3R)-hydroxy-(9Z)-hexadecenoyl-[ACP] = (2E,9Z)-hexadecadienoyl-[ACP] + H2O
